Glyoxylate and dicarboxylate metabolism; rn01100 Metabolic pathways; rn01110 Biosynthesis of secondary metabolites in Acinetobacter baumannii ATCC 19606 = CIP 70.34 = JCM 6841
Subsystem of Curated model of A. baumannii ATCC 19606 (BioModels MODEL2406250008), a genome-scale metabolic model of Acinetobacter baumannii ATCC 19606 = CIP 70.34 = JCM 6841. It holds 1 reaction and 5 genes.

1. 2-Phosphoglycolate phosphohydrolase, EC 3.1.3.18
   2-Phosphoglycolate + H2O → Glycolate + Orthophosphate  (cytoplasm)
   Genes: PROKKA_00853 or PROKKA_00373 or PROKKA_01295 or PROKKA_00726 or PROKKA_01117